Reactions with no subsystem in Plasmodium cynomolgi strain B (part 1 of 2)
Subsystem of iAM_Pc455, a genome-scale metabolic model of Plasmodium cynomolgi strain B. It holds 301 reactions and 160 genes.

- L-Serine + 5,6,7,8-Tetrahydrofolate <=> Glycine + H2O + 5,10-Methylenetetrahydrofolate in the chloroplast. Glycinehydroxymethyltransferase,reversible,apicoplast, encoded by PCYB_125900 or PCYB_146130.
- ATP + Lipoate => Lipoyl-AMP + Diphosphate in the mitochondria. Lipoate-ATP adenylate transferase(mitochondrial), encoded by PCYB_073120 or PCYB_142400.
- Lipoyl-AMP => AMP + Lipoate (protein bound) in the mitochondria. Lipoyl-adenylate protein ligase(mitochondrial), encoded by PCYB_073120 or PCYB_142400.
- H+ + Octanoyl-ACP (n-C8:0ACP) => Acyl carrier protein + Octanoate (protein bound) in the chloroplast. Lipoyl(octanoyl)transferase(apicoplast), encoded by PCYB_051760.
- [4Fe-4S] iron-sulfur cluster + 2 S-Adenosyl-L-methionine + H+ + NAD+ + Octanoate (protein bound) => [2Fe-2S] iron-sulfur cluster + 2 5'-Deoxyadenosine + 2 Fe2+ + Lipoate (protein bound) + 2 L-Methionine + NADH in the chloroplast. Lipoate synthase(apicoplast), encoded by PCYB_121910.
- L-Malate + Ubiquinone-8 <=> Oxaloacetate + Ubiquinol-8 in the mitochondria. Malate dehydrogenase(ubiquinone 8 as acceptor), encoded by PCYB_114030.
- L-Malate + Menaquinone4 <=> Menaquinol4 + Oxaloacetate in the mitochondria. Malate dehydrogenase(menaquinone 4 as acceptor), encoded by PCYB_114030.
- 2-C-methyl-D-erythritol 2,4-cyclodiphosphate + NADPH => 1-hydroxy-2-methyl-2-(E)-butenyl 4-diphosphate + H2O + NADP+ in the chloroplast. 2C-methyl-D-erythritol 2,4 cyclo diphosphate dehydratase(NADP),apicoplast, encoded by PCYB_061710.
- H2O + Adenosinetetraphosphate => ATP + H+ + Phosphate in the cytosol. Adenosine tetraphosphate hydrolase, encoded by PCYB_135430 or PCYB_132210.
- CoA + NAD+ + Pyruvate => Acetyl-CoA + CO2 + NADH in the chloroplast. Pyruvate dehydrogenase(apicoplast), encoded by PCYB_061510 and PCYB_052600 and PCYB_093050 and PCYB_126870.
- H2O + Phosphoenolpyruvate => Phosphate + Pyruvate in the cytosol. Phosphoenol pyruvate phosphatase (EC 3.1.3.60), encoded by PCYB_052660.
- 3 S-Adenosyl-L-methionine + Ethanolamine phosphate => 3 S-Adenosyl-L-homocysteine + Choline phosphate + 3 H+ in the golgi apparatus. Phosphoethanolamine methyl transferase(golgi), encoded by PCYB_122070.
- 2 H+ + 2 Superoxide anion => Hydrogen peroxide + O2 in the lysosome. Superoxide dismutase,lysosome, no gene assigned.
- FADH2 + Ubiquinone-8 <=> FAD + Ubiquinol-8 in the mitochondria. Succinate dehydrogenase(ubiquinone-8),mitochondrial, encoded by PCYB_062870 and PCYB_143960 and PCYB_114580.
- Hydrogen peroxide + Reduced thioredoxin <=> 2 H2O + Oxidized thioredoxin in the mitochondria. Hydrogen peroxide reductase  thioredoxin   mitochondrial (EC 1.11.1.15, 1.11.1.16), encoded by PCYB_121860 and (PCYB_012480 or PCYB_127620).
- Oxidized glutathione + Reduced thioredoxin <=> 2 Reduced glutathione + Oxidized thioredoxin in the mitochondria. Thioredoxin reductase(Glutathione), encoded by PCYB_121860.
- 7 Isopentenyl diphosphate + Trans,trans,cis-Geranylgeranyl diphosphate => 7 Diphosphate + Undecaprenyl diphosphate in the cytosol. Undecaprenyl-diphosphate synthase, encoded by PCYB_051480.
- H+ + NADPH + Undecaprenyl diphosphate <=> Dolichol(11subunits)diphosphate + NADP+ in the cytosol. Undecaprenyl-diphosphate reductase, no gene assigned.
- Dolichol(11subunits)diphosphate + H2O => Dolichol(11subunits)phosphate + H+ + Phosphate in the cytosol. Dolicholdiphosphatephosphatase(11subunit), no gene assigned.
- Dolichol(11subunits)phosphate + GDP-D-mannose => Dolichylphosphate(11subunits)D-mannose + GDP in the cytosol. Dolichyl-phosphate(11subunits)D-mannosyltransferase, encoded by PCYB_094710.
- Dolichol(11subunits)phosphate + UDP-N-acetyl-D-glucosamine => N-Acetyl-D-glucosaminyl diphosphodolichol(11) + UMP in the cytosol. GLCNACPT dolp11, encoded by PCYB_082860 or PCYB_012090.
- N-Acetyl-D-glucosaminyl diphosphodolichol(11) + UDP-N-acetyl-D-glucosamine => N,N-Diacetylchitobiosyl diphosphodolichol PP-Dol11(-a1)GlcNAc(4-b1)GlcNAc + H+ + UDP in the cytosol. UDP-GlcNAc:N-acetyl-D-glucosaminyl diphosphodolichol N-acetyl-D-glucosaminyltransferase, encoded by PCYB_012090.
- Asn X Ser FSLASH Thr l + N,N-Diacetylchitobiosyl diphosphodolichol PP-Dol11(-a1)GlcNAc(4-b1)GlcNAc => Dolichol(11subunits)diphosphate + (alpha-D-Glucosyl)3-(alpha-D-mannosyl)8-beta-D-mannosyl-diacetylchitobiosyl-L-asparagine (protein) + H+ in the cytosol. Dolichyl-diphosphooligosaccharide:protein-L-asparagineoligopolysaccharidotransferase, encoded by PCYB_072710 or PCYB_092270.
- H2O + P1,P4-Bis(5-uridyl)tetraphosphate => 2 H+ + UMP + UTP in the cytosol. Up4Uhydrolase,asymmetrically, encoded by PCYB_102120.
- H2O + P1,P4-Bis(5-xanthosyl)tetraphosphate => 2 H+ + Xanthosine 5'-phosphate + XTP in the cytosol. Xp4Xhydrolase,asymmetrically, encoded by PCYB_102120.
- 2 ATP + Bicarbonate + Ammonium => 2 ADP + Carbamoyl phosphate + 2 H+ + Phosphate in the cytosol. Carbamoyl-phosphatesynthase(ammonia), encoded by PCYB_141770.
- Palmitoyl-CoA (n-C16:0CoA) + Sphinganine => CoA + N-(hexadecanoyl)-sphinganine(dihydroceramide) + H+ in the cytosol. Sphingosine N-acyltransferase, encoded by PCYB_103340 or PCYB_135280.
- N-(hexadecanoyl)-sphinganine(dihydroceramide) + NADP+ => N-(hexadecanoyl)-sphing-4-enine + H+ + NADPH in the cytosol. Dihydroceramide desaturase(plasmodiumfalciparum), no gene assigned.
- N-(hexadecanoyl)-sphing-4-enine + UDPglucose => N-(hexadecanoyl)-1- -glucosyl-sphing-4-enine + H+ + UDP in the cytosol. UGCG 18 1 16 0, encoded by PCYB_094710.
- Sphinganine + Stearoyl-CoA (n-C18:0CoA) => CoA + N-(octadecanoyl)-sphinganine + H+ in the cytosol. Sphingosine N-acyltransferase, encoded by PCYB_103340 or PCYB_135280.
- N-(octadecanoyl)-sphinganine + NADP+ => N-(octadecanoyl)-sphing-4-enine + H+ + NADPH in the cytosol. Dihydroceramide desaturase(plasmodiumfalciparum), no gene assigned.
- N-(octadecanoyl)-sphing-4-enine + UDPglucose => N-(-9Z-octadecanoyl)-1- -glucosyl-sphing-4-enine + H+ + UDP in the cytosol. Ceramide glucosyl transferase, encoded by PCYB_094710.
- N-(octadecanoyl)-sphing-4-enine + UDPglucose => N-(octadecanoyl)-1- -glucosyl-sphing-4-enine + H+ + UDP in the cytosol. UGCG 18 1 18 0 9z, encoded by PCYB_094710.
- ATP + CoA + Lignoceric acid or tetracosanoicacid C24:0 => AMP + Lignocericyl coenzyme A + Diphosphate in the cytosol. Lignoceric acid activation, encoded by PCYB_041520 or PCYB_127620 or PCYB_113800 or PCYB_146450 or PCYB_115050 or PCYB_101650.
- Lignocericyl coenzyme A + Sphinganine => CoA + N-(tetracosanoyl)-sphinganine + H+ in the cytosol. Sphingosine N-acyltransferase, encoded by PCYB_103340 or PCYB_135280.
- N-(tetracosanoyl)-sphinganine + NADP+ => N-(tetracosanoyl)-sphing-4-enine + H+ + NADPH in the cytosol. Dihydroceramide desaturase(plasmodiumfalciparum), no gene assigned.
- N-(tetracosanoyl)-sphing-4-enine + UDPglucose => N-(tetracosanoyl)-1- -glucosyl-sphing-4-enine + H+ + UDP in the cytosol. UGCG 18 1 24 0, encoded by PCYB_094710.
- C20:4-CoA + Glycerol 3-phosphate => Lysophosphatidic acid(plasmodium,C20:4) + CoA in the cytosol. Glycerol-3-phosphate acyl transferase(C20:4), encoded by PCYB_143930 or PCYB_142750.
- Lysophosphatidic acid(plasmodium,C20:4) + C20:4-CoA => CoA + Phosphatidic acid(plasmodium,C20:4,C20:4) in the cytosol. 1-acylglycerol-3-phosphateO-acyltransferase 1(C20:4,C20:4), encoded by PCYB_127080.
- CTP + H+ + Phosphatidic acid(plasmodium,C20:4,C20:4) => CDP diacylglycerol(plasmodium,C20:4,C20:4) + Diphosphate in the cytosol. Phosphatidatecytidylyl transferase(C20:4,C20:4), encoded by PCYB_134680.
- CDP diacylglycerol(plasmodium,C20:4,C20:4) + L-Serine => CMP + H+ + Phosphatidyl serine(plasmodium,C20:4,C20:4) in the cytosol. Phosphatidyl serine syntase(C20:4,C20:4), encoded by PCYB_111370.
- H+ + Phosphatidyl serine(plasmodium,C20:4,C20:4) => CO2 + Phosphatidyl ethanolamine(plasmodium,C20:4,C20:4) in the cytosol. Phosphatidylserine decarboxylase(C20:4,C20:4), encoded by PCYB_073550.
- H2O + Phosphatidyl ethanolamine(plasmodium,C20:4,C20:4) => Arachidonic acid + H+ + Lysophosphatidyl ethanolamine(plasmodium,C20:4) in the cytosol. Phospholipase A2(C20:4,C20:4), encoded by PCYB_042080 or PCYB_112260 or PCYB_041170.
- H2O + Lysophosphatidyl ethanolamine(plasmodium,C20:4) => Arachidonic acid + Sn-Glycero-3-phosphoethanolamine + H+ in the cytosol. Lysophospholipase(lysophosphatidyl ethanolamine,C20:4), encoded by PCYB_002250 or PCYB_011680 or PCYB_104230 or PCYB_104230 or PCYB_104230 or PCYB_011690 or PCYB_053800.
- H2O + Phosphatidic acid(plasmodium,C20:4,C20:4) => Diacylglycerol(plasmodium,C20:4,C20:4) + Phosphate in the cytosol. Phosphatidic acid phosphatase(C20:4,C20:4), encoded by PCYB_084600 or PCYB_012160.
- CDPethanolamine + Diacylglycerol(plasmodium,C20:4,C20:4) => CMP + H+ + Phosphatidyl ethanolamine(plasmodium,C20:4,C20:4) in the cytosol. Ethanolamine phospho transferase(C20:4,C20:4), encoded by PCYB_112970.
- ATP + Diacylglycerol(plasmodium,C20:4,C20:4) => ADP + H+ + Phosphatidic acid(plasmodium,C20:4,C20:4) in the cytosol. Diacylglycerol Kinase(C20:4,C20:4), encoded by PCYB_124360 or PCYB_073790.
- 2 Phosphatidyl glycerol(plasmodium) => Cardiolipin(plasmodium) + Glycerol in the mitochondria. Cardiolipin Synthase,mitochondria, encoded by PCYB_114710.
- Delta1-Piperideine-2-carboxylate + H+ + NADH => L-pipecolic acid; piperidine-2-carboxylic acid + NAD+ in the cytosol. Delta1-piperideine-2-carboxylate reductase,perixosomal, no gene assigned.
- Apoprotein + CoA => Acyl carrier protein + H+ + Adenosine 3',5'-bisphosphate in the chloroplast. Acyl-carrier protein synthase(apicoplast), encoded by PCYB_053460.
- D-Glyceraldehyde + H+ + NADH <=> Glycerol + NAD+ in the chloroplast. Alcoholdehydrogenase(glycerol,apicoplast), encoded by PCYB_111600.
- P1,P3-Bis(5-adenosyl)triphosphate + H2O => ADP + AMP + 2 H+ in the cytosol. Ap3AHydrolase, encoded by PCYB_132210.
- 1,5-Diaminopentane + O2 => 5-Aminopentanoate + H+ + Ammonium in the cytosol. Cadaverineoxidase, no gene assigned.
- 8 Isopentenyl diphosphate + Trans,trans,cis-Geranylgeranyl diphosphate => Dodecaprenyldiphosphate + 8 Diphosphate in the cytosol. Dodecaprenyl-diphosphatesynthase, no gene assigned.
- Dodecaprenyldiphosphate + H+ + NADPH <=> Dolichol(12subunits)diphosphate + NADP+ in the cytosol. Dodecaprenyl-diphosphatereductase, no gene assigned.
- Dolichol(12subunits)diphosphate + H2O => Dolichol(12subunits)phosphate + H+ + Phosphate in the cytosol. Dolicholdiphosphatephosphatase(12subunit), no gene assigned.
- Dolichol(12subunits)phosphate + GDP-D-mannose => Dolichylphosphate(12subunits)D-mannose + GDP in the cytosol. Dolichyl-phosphate(12subunits)D-mannosyltransferase, encoded by PCYB_094710.
- Dolichol(12subunits)phosphate + UDP-N-acetyl-D-glucosamine => N-Acetyl-D-glucosaminyl diphosphodolichol(12) + UMP in the cytosol. GLCNACPT dolp12, encoded by PCYB_082860 or PCYB_012090.
- N-Acetyl-D-glucosaminyl diphosphodolichol(12) + UDP-N-acetyl-D-glucosamine => N,N-Diacetylchitobiosyl diphosphodolichol PP-Dol12(-a1)GlcNAc(4-b1)GlcNAc + H+ + UDP in the cytosol. UDP-GlcNAc:N-acetyl-D-glucosaminyl diphosphodolichol N-acetyl-D-glucosaminyltransferase, encoded by PCYB_012090.
- Asn X Ser FSLASH Thr l + N,N-Diacetylchitobiosyl diphosphodolichol PP-Dol12(-a1)GlcNAc(4-b1)GlcNAc => Dolichol(12subunits)diphosphate + (alpha-D-Glucosyl)3-(alpha-D-mannosyl)8-beta-D-mannosyl-diacetylchitobiosyl-L-asparagine (protein) + H+ in the cytosol. DOLASNT12, encoded by PCYB_072710 or PCYB_092270.
- 1,4-Dihydroxy-2-naphthoate + Geranylgeranyl diphosphate + H+ => 2-Demethylmenaquinone4 + CO2 + Diphosphate in the cytosol. DHNATT, no gene assigned.
- 2-Demethylmenaquinone4 + S-Adenosyl-L-methionine => S-Adenosyl-L-homocysteine + H+ + Menaquinone4 in the cytosol. S-adenosylmethione:2-demethylmenaquinonemethyltransferase, no gene assigned.
- (S)-Dihydroorotate + Menaquinone4 => Menaquinol4 + Orotate in the mitochondria. Dihydooroticaciddehydrogenase(menaquinone4), encoded by PCYB_115310.
- (S)-Dihydroorotate + Ubiquinone-8 => Orotate + Ubiquinol-8 in the mitochondria. Dihydooroticaciddehydrogenase(quinone8), encoded by PCYB_115310.
- ATP + DIMP C10H12N4O7P <=> ADP + DIDP; 2'-deoxyinosine-5'-diphosphate(3-) in the cytosol. Deoxyinosinekinase(dIMP:ATP), encoded by PCYB_147570.
- CTP + Dolichol(11subunits) => CDP + Dolichol(11subunits)phosphate + H+ in the cytosol. Dolicholkinase(11subunits), encoded by PCYB_021440.
- CDP + Plasmoredoxin,reduced => DCDP + H2O + Plasmoredoxin,oxidized in the cytosol. Ribonucleoside-diphosphate reductase(CDP)(plasmoredoxin), encoded by PCYB_132180 and PCYB_135090 and PCYB_082560 and PCYB_084560.
- Plasmoredoxin,oxidized + Reduced thioredoxin => Plasmoredoxin,reduced + Oxidized thioredoxin in the cytosol. Plasmoredoxin reductase(Glutathione), encoded by PCYB_125790 and PCYB_084560.
- Hydrogen peroxide + Plasmoredoxin,reduced => 2 H2O + Plasmoredoxin,oxidized in the cytosol. Hydrogen peroxide reductase(plasmoredoxin), encoded by (PCYB_012480 or PCYB_127620) and PCYB_084560.
- Oxidized glutathione + Plasmoredoxin,reduced => 2 Reduced glutathione + Plasmoredoxin,oxidized in the cytosol. Plasmoredoxin reductase(Glutathione), encoded by PCYB_084560.
- Oxidized glutathione + Reduced thioredoxin <=> 2 Reduced glutathione + Oxidized thioredoxin in the cytosol. Thioredoxin reductase(Glutathione), encoded by PCYB_125790.
- Glutaredoxin (oxidized) + 2 Reduced glutathione => Glutaredoxin (reduced) + Oxidized glutathione in the cytosol. Glutaredoxin reductase (EC 1.8.4.2), encoded by PCYB_084290.
- Glutaredoxin (reduced) + Hydrogen peroxide => Glutaredoxin (oxidized) + 2 H2O in the cytosol. Hydrogenperoxidereductase(glutaredoxin), encoded by (PCYB_012480 or PCYB_127620) and PCYB_084290.
- Glutaredoxin (oxidized) + Plasmoredoxin,reduced => Glutaredoxin (reduced) + Plasmoredoxin,oxidized in the cytosol. Glutaredoxinreductase(plasmoredoxin), encoded by PCYB_084560 and PCYB_084290.
- ADP + Plasmoredoxin,reduced => DADP + H2O + Plasmoredoxin,oxidized in the cytosol. Ribonucleoside-diphosphate reductase(ADP)(plasmoredoxin), encoded by PCYB_132180 and PCYB_135090 and PCYB_082560 and PCYB_084560.
- GDP + Plasmoredoxin,reduced => DGDP + H2O + Plasmoredoxin,oxidized in the cytosol. Ribonucleoside-diphosphate reductase(GDP)(plasmoredoxin), encoded by PCYB_132180 and PCYB_135090 and PCYB_082560 and PCYB_084560.
- Plasmoredoxin,reduced + UDP => DUDP + H2O + Plasmoredoxin,oxidized in the cytosol. Ribonucleoside-diphosphate reductase(UDP)(plasmoredoxin), encoded by PCYB_132180 and PCYB_135090 and PCYB_082560 and PCYB_084560.
- CTP + Dolichol(12subunits) => CDP + Dolichol(12subunits)phosphate + H+ in the cytosol. Dolicholkinase(12subunits), encoded by PCYB_021440.
- ATP + Dephospho-CoA => ADP + CoA + H+ in the chloroplast. Dephospho-CoAkinase,apicoplast, encoded by PCYB_127140.
- 3-Methylbut-2-enoyl-CoA + H2O => 3-Hydroxyisovaleryl-CoA in the cytosol. 3-hydroxyacyl-CoAdehydratase, encoded by PCYB_133320 or PCYB_061150.
- P1,P4-Bis(5'-guanosyl) tetraphosphate + H2O => GMP + GTP + 2 H+ in the cytosol. Gp4Ghydrolase,assymetrically, encoded by PCYB_102120.
- Glycerol 3-phosphate + Palmitoyl-CoA (n-C16:0CoA) => Lysophosphatidic acid(plasmodium,C16:0) + CoA in the cytosol. Glycerol-3-phosphateacyltransferase(C16:0), encoded by PCYB_143930 or PCYB_142750.
- Lysophosphatidic acid(plasmodium,C16:0) + C20:4-CoA => CoA + Phosphatidic acid(plasmodium,C16:0,C20:4) in the cytosol. 1-acylglycerol-3-phosphateO-acyltransferase 1(C16:0,C20:4), encoded by PCYB_127080.
- H2O + Phosphatidic acid(plasmodium,C16:0,C20:4) => Diacylglycerol(plasmodium,C16:0,C20:4) + Phosphate in the cytosol. Phosphatidic acid phosphatase(C16:0,C20:4), encoded by PCYB_084600 or PCYB_012160.
- CDPcholine + Diacylglycerol(plasmodium,C16:0,C20:4) => CMP + H+ + Phosphatidyl choline(plasmodium,C16:0,C20:4) in the cytosol. Choline phospho transferase(C16:0,C20:4), encoded by PCYB_112970.
- H2O + Phosphatidyl choline(plasmodium,C16:0,C20:4) => Arachidonic acid + H+ + Lysophosphatidyl choline(plasmodium,C16:0) in the cytosol. Phospholipase A2(C16:0,C20:4), encoded by PCYB_042080 or PCYB_112260 or PCYB_041170.
- H2O + Lysophosphatidyl choline(plasmodium,C16:0) => Sn-Glycero-3-phosphocholine + H+ + Hexadecanoate (n-C16:0) in the cytosol. Lysophospholipase(lysophosphatidyl choline,C16:0), encoded by PCYB_002250 or PCYB_011680 or PCYB_104230 or PCYB_104230 or PCYB_104230 or PCYB_011690 or PCYB_053800.
- H2O + Phosphatidyl choline(plasmodium,C16:0,C20:4) => H+ + Hexadecanoate (n-C16:0) + Lysophosphatidyl choline(plasmodium,C20:4) in the cytosol. Phospholipase A2(C16:0,C20:4), encoded by PCYB_042080 or PCYB_112260 or PCYB_041170.
- H2O + Lysophosphatidyl choline(plasmodium,C20:4) => Arachidonic acid + Sn-Glycero-3-phosphocholine + H+ in the cytosol. Lysophospholipase(C20:4), encoded by PCYB_002250 or PCYB_011680 or PCYB_104230 or PCYB_104230 or PCYB_104230 or PCYB_011690 or PCYB_053800.
- Chsterol c + Phosphatidyl choline(plasmodium,C16:0,C20:4) => Lysophosphatidyl choline(plasmodium,C20:4) + (chole)sterol ester in the cytosol. Phosphatidyl choline-sterolO-acyl transferase, encoded by PCYB_112870.
- ATP + Diacylglycerol(plasmodium,C16:0,C20:4) => ADP + H+ + Phosphatidic acid(plasmodium,C16:0,C20:4) in the cytosol. Diacylglycerol Kinase(C16:0,C20:4), encoded by PCYB_124360 or PCYB_073790.
- Lysophosphatidic acid(plasmodium,C16:0) + Palmitoyl-CoA (n-C16:0CoA) => CoA + Phosphatidic acid(plasmodium,C16:0,C16:0) in the cytosol. 1-acylglycerol-3-phosphateO-acyl transferase1(C16:0,C16:0), encoded by PCYB_127080.
- CTP + H+ + Phosphatidic acid(plasmodium,C16:0,C16:0) => CDP diacylglycerol(plasmodium,C16:0,C16:0) + Diphosphate in the cytosol. Phosphatidate cytidyly transferase(C16:0,C16:0), encoded by PCYB_134680.
- CDP diacylglycerol(plasmodium,C16:0,C16:0) + Myo-Inositol <=> CMP + H+ + Phosphatidyl inositol(plasmodium,C16:0,C16:0) in the cytosol. Phosphatidylinositol synthase(plasmodium,C16:0,C16:0), encoded by PCYB_142500.
- H2O + Phosphatidic acid(plasmodium,C16:0,C16:0) => Diacylglycerol(plasmodium,C16:0,C16:0) + Phosphate in the cytosol. Phosphatidic acid phosphatase(C16:0,C16:0), encoded by PCYB_084600 or PCYB_012160.
- CDPcholine + Diacylglycerol(plasmodium,C16:0,C16:0) => CMP + H+ + Phosphatidyl choline(plasmodium,C16:0,C16:0) in the cytosol. Choline phosphotransferase(C16:0,C16:0), encoded by PCYB_112970.
- H2O + Phosphatidyl choline(plasmodium,C16:0,C16:0) => Choline phosphate + Diacylglycerol(plasmodium,C16:0,C16:0) + H+ in the cytosol. Phosphatidyl cholinephospho lipaseC(C16:0,C16:0), encoded by PCYB_082330.
- CDPethanolamine + Diacylglycerol(plasmodium,C16:0,C16:0) => CMP + H+ + Phosphatidyl ethanolamine(plasmodium,C16:0,C16:0) in the cytosol. Ethanolamine phosphotransferase(C16:0,C16:0), encoded by PCYB_112970.
- H2O + Phosphatidyl ethanolamine(plasmodium,C16:0,C16:0) => Diacylglycerol(plasmodium,C16:0,C16:0) + Ethanolamine phosphate + H+ in the cytosol. Phosphatidyl ethanolamine phospholipaseC(C16:0,C16:0), encoded by PCYB_082330.
- ATP + Diacylglycerol(plasmodium,C16:0,C16:0) => ADP + H+ + Phosphatidic acid(plasmodium,C16:0,C16:0) in the cytosol. Diacylglycerol Kinase(C16:0,C16:0), encoded by PCYB_124360 or PCYB_073790.
- H2O + Phosphatidyl ethanolamine(plasmodium,C16:0,C16:0) => H+ + Hexadecanoate (n-C16:0) + Lysophosphatidyl ethanolamine(plasmodium,C16:0) in the cytosol. Phospholipase A2(C16:0,C16:0), encoded by PCYB_042080 or PCYB_112260 or PCYB_041170.
- H2O + Lysophosphatidyl ethanolamine(plasmodium,C16:0) => Sn-Glycero-3-phosphoethanolamine + H+ + Hexadecanoate (n-C16:0) in the cytosol. Lysophospholipase(lysophosphatidyl ethanolamine,C16:0), encoded by PCYB_002250 or PCYB_011680 or PCYB_104230 or PCYB_104230 or PCYB_104230 or PCYB_011690 or PCYB_053800.
- H2O + Phosphatidyl choline(plasmodium,C16:0,C16:0) => H+ + Hexadecanoate (n-C16:0) + Lysophosphatidyl choline(plasmodium,C16:0) in the cytosol. Phospholipase A2(C16:0,C16:0), encoded by PCYB_042080 or PCYB_112260 or PCYB_041170.
- Lysophosphatidic acid(plasmodium,C16:0) + Stearoyl-CoA (n-C18:0CoA) => CoA + Phosphatidic acid(plasmodium,C16:0,C18:0) in the cytosol. 1-acylglycerol-3-phosphateO-acyl transferase1(C16:0,C18:0), encoded by PCYB_127080.
- CTP + H+ + Phosphatidic acid(plasmodium,C16:0,C18:0) => CDP diacylglycerol(plasmodium,C16:0,C18:0) + Diphosphate in the cytosol. Phosphatidate cytidyly transferase(C16:0,C18:0), encoded by PCYB_134680.
- CDP diacylglycerol(plasmodium,C16:0,C18:0) + Myo-Inositol <=> CMP + H+ + Phosphatidyl inositol(plasmodium,C16:0,C18:0) in the cytosol. Phosphatidylinositol synthase(plasmodium,C16:0,C18:0), encoded by PCYB_142500.
- H2O + Phosphatidic acid(plasmodium,C16:0,C18:0) => Diacylglycerol(plasmodium,C16:0,C18:0) + Phosphate in the cytosol. Phosphatidic acid phosphatase(C16:0,C18:0), encoded by PCYB_084600 or PCYB_012160.
- CDPcholine + Diacylglycerol(plasmodium,C16:0,C18:0) => CMP + H+ + Phosphatidyl choline(plasmodium,C16:0,C18:0) in the cytosol. Choline phospho transferase(C16:0,C18:0), encoded by PCYB_112970.
- Diacylglycerol(plasmodium,C16:0,C18:0) + Stearoyl-CoA (n-C18:0CoA) => CoA + 1-hexadecanoyl-2,3-dioctadecanoyl-sn-glycerol in the cytosol. Diacylglycerolacyltransferase, encoded by PCYB_082750.
- H2O + 1-hexadecanoyl-2,3-dioctadecanoyl-sn-glycerol => Diacylglycerol(plasmodium,C16:0,C18:0) + H+ + Octadecanoate (n-C18:0) in the cytosol. Triacylglycerol acyl hydrolase(16:0/18:0/18:0), encoded by PCYB_073160 or PCYB_133150 or PCYB_093270.
- ATP + Diacylglycerol(plasmodium,C16:0,C18:0) => ADP + H+ + Phosphatidic acid(plasmodium,C16:0,C18:0) in the cytosol. Diacylglycerol Kinase(C16:0,C18:0), encoded by PCYB_124360 or PCYB_073790.
- Lysophosphatidic acid(plasmodium,C16:0) + Octadecenoyl-CoA (n-C18:1CoA) => CoA + Phosphatidic acid(plasmodium,C16:0,C18:1) in the cytosol. 1-acylglycerol-3-phosphateO-acyl transferase1(C16:0,C18:1), encoded by PCYB_127080.
- CTP + H+ + Phosphatidic acid(plasmodium,C16:0,C18:1) => CDP diacylglycerol(plasmodium,C16:0,C18:1) + Diphosphate in the cytosol. Phosphatidate cytidyly transferase(C16:0,C18:1), encoded by PCYB_134680.
- CDP diacylglycerol(plasmodium,C16:0,C18:1) + Myo-Inositol <=> CMP + H+ + Phosphatidyl inositol(plasmodium,C16:0,C18:1) in the cytosol. Phosphatidylinositol synthase(plasmodium,C16:0,C18:1), encoded by PCYB_142500.
- ATP + Phosphatidyl inositol(plasmodium,C16:0,C18:1) => ADP + H+ + 1-Phosphatidyl-1D-myo-inositol4-phosphate(plasmodium,C16:0,C18:1) in the cytosol. Phosphatidyl inositol 4-kinase(C16:0,C18:1), encoded by PCYB_103180 or PCYB_053420 or PCYB_083820.
- ATP + 1-Phosphatidyl-1D-myo-inositol4-phosphate(plasmodium,C16:0,C18:1) => ADP + H+ + Phosphatidyl inositol4,5-bisphosphate(plasmodium,C16:0,C18:1) in the cytosol. Phosphatidyl inositol 4-phosphate5-kinase(C16:0,C18:1), encoded by PCYB_021380 or PCYB_093580 or PCYB_062550.
- H2O + Phosphatidyl inositol4,5-bisphosphate(plasmodium,C16:0,C18:1) => Diacylglycerol(plasmodium,C16:0,C18:1) + H+ + 1D myo Inositol 1 4 5 trisphosphate in the cytosol. Phosphatidyl inositol 4,5-bisphosphatephospholipase C(C16:0,C18:1), encoded by PCYB_082330.
- CDPcholine + Diacylglycerol(plasmodium,C16:0,C18:1) => CMP + H+ + Phosphatidyl choline(plasmodium,C16:0,C18:1) in the cytosol. Choline phosphotransferase(C16:0,C18:1), encoded by PCYB_112970.
- H2O + Phosphatidyl choline(plasmodium,C16:0,C18:1) => Choline phosphate + Diacylglycerol(plasmodium,C16:0,C18:1) + H+ in the cytosol. Phosphatidyl cholinephospho lipaseC(C16:0,C18:1), encoded by PCYB_082330.
- CDPethanolamine + Diacylglycerol(plasmodium,C16:0,C18:1) => CMP + H+ + Phosphatidyl ethanolamine(plasmodium,C16:0,C18:1) in the cytosol. Ethanolamine phosphotransferase(C16:0,C18:1), encoded by PCYB_112970.
- H2O + Phosphatidyl ethanolamine(plasmodium,C16:0,C18:1) => Diacylglycerol(plasmodium,C16:0,C18:1) + Ethanolamine phosphate + H+ in the cytosol. Phosphatidyl ethanolamine phospholipaseC(C16:0,C18:1), encoded by PCYB_082330.
- ATP + Diacylglycerol(plasmodium,C16:0,C18:1) => ADP + H+ + Phosphatidic acid(plasmodium,C16:0,C18:1) in the cytosol. Diacylglycerol Kinase(C16:0,C18:1), encoded by PCYB_124360 or PCYB_073790.
- H2O + Phosphatidic acid(plasmodium,C16:0,C18:1) => Diacylglycerol(plasmodium,C16:0,C18:1) + Phosphate in the cytosol. Phosphatidic acid phosphatase(C16:0,C18:1), encoded by PCYB_084600 or PCYB_012160.
- Diacylglycerol(plasmodium,C16:0,C18:1) + H2O => H+ + 1-monoacylglycerol (16:0) + Octadecenoate (n-C18:1) in the cytosol. 1,2-diacyl-sn-glycerolacyl hydrolase(C16:0,C18:1), encoded by PCYB_073160 or PCYB_133150 or PCYB_093270.
- H2O + Phosphatidyl ethanolamine(plasmodium,C16:0,C18:1) => H+ + Lysophosphatidyl ethanolamine(plasmodium,C16:0) + Octadecenoate (n-C18:1) in the cytosol. Phospholipase A2(C16:0,C18:1), encoded by PCYB_042080 or PCYB_112260 or PCYB_041170.
- H2O + Phosphatidyl choline(plasmodium,C16:0,C18:1) => H+ + Lysophosphatidyl choline(plasmodium,C16:0) + Octadecenoate (n-C18:1) in the cytosol. Phospholipase A2(C16:0,C18:1), encoded by PCYB_042080 or PCYB_112260 or PCYB_041170.
- Chsterol c + Phosphatidyl choline(plasmodium,C16:0,C18:1) => Lysophosphatidyl choline(plasmodium,C18:1) + (chole)sterol ester in the cytosol. Phosphatidyl choline-sterolO-acyl transferase, encoded by PCYB_112870.
- H2O + Lysophosphatidyl choline(plasmodium,C18:1) => Sn-Glycero-3-phosphocholine + H+ + Octadecenoate (n-C18:1) in the cytosol. Lysophospholipase(C18:1), encoded by PCYB_002250 or PCYB_011680 or PCYB_104230 or PCYB_104230 or PCYB_104230 or PCYB_011690 or PCYB_053800.
- ATP + 1-Phosphatidyl-1D-myo-inositol4-phosphate(plasmodium,C16:0,C18:1) => ADP + H+ + Phosphatidylinositol 3,4-bisphosphate(plasmodium,C16:0,C18:1) in the cytosol. Phosphatidyl inositol3-phosphate4-kinase(C16:0,C18:1), encoded by PCYB_102640 or PCYB_083820.
- ATP + Phosphatidylinositol 3,4-bisphosphate(plasmodium,C16:0,C18:1) => ADP + H+ + Phosphatidylinositol 3,4,5-trisphosphate(plasmodium,C16:0,C18:1) in the cytosol. Phosphatidyl inositol3,4,5triphosphate(C16:0,C18:1), encoded by PCYB_102640 or PCYB_083820.
- ATP + Phosphatidyl inositol(plasmodium,C16:0,C18:1) => ADP + H+ + 1-Phosphatidyl-1D-myo-inositol3-phosphate(plasmodium,C16:0,C18:1) in the cytosol. Phosphatidyl inositol3-kinase(C16:0,C18:1), encoded by PCYB_102640 or PCYB_083820.
- ATP + 1-Phosphatidyl-1D-myo-inositol3-phosphate(plasmodium,C16:0,C18:1) => ADP + H+ + Phosphatidylinositol 3,4-bisphosphate(plasmodium,C16:0,C18:1) in the cytosol. Phosphatidyl inositol3-phosphate5-kinase(C16:0,C18:1)EC.2.7.1.68, encoded by PCYB_021380 or PCYB_093580 or PCYB_062550.
- CDP diacylglycerol(plasmodium,C16:0,C18:1) + Glycerol 3-phosphate => CMP + H+ + Phosphatidyl glycerophsophate(plasmodium) in the cytosol. Phosphatidyl-CMP:glycerophosphate phosphatidyl transferase, encoded by PCYB_052100.
- H2O + Phosphatidyl glycerophsophate(plasmodium) => Phosphatidyl glycerol(plasmodium) + Phosphate in the cytosol. Phosphatidyl glycerol phosphate phosphatase, no gene assigned.
- Lysophosphatidic acid(plasmodium,C16:0) + Linoleic coenzyme A => CoA + Phosphatidic acid(plasmodium,C16:0,C18:2) in the cytosol. 1-acylglycerol-3-phosphateO-acyl transferase1(C16:0,C18:2), encoded by PCYB_127080.
- H2O + Phosphatidic acid(plasmodium,C16:0,C18:2) => Diacylglycerol(plasmodium,C16:0,C18:2) + Phosphate in the cytosol. Phosphatidic acid phosphatase(C16:0,C18:2), encoded by PCYB_084600 or PCYB_012160.
- CDPcholine + Diacylglycerol(plasmodium,C16:0,C18:2) => CMP + H+ + Phosphatidyl choline(plasmodium,C16:0,C18:2) in the cytosol. Choline phosphotransferase(C16:0,C18:2), encoded by PCYB_112970.
- H2O + Phosphatidyl choline(plasmodium,C16:0,C18:2) => Choline phosphate + Diacylglycerol(plasmodium,C16:0,C18:2) + H+ in the cytosol. Phosphatidyl cholinephospho lipaseC(C16:0,C18:2), encoded by PCYB_082330.
- CDPethanolamine + Diacylglycerol(plasmodium,C16:0,C18:2) => CMP + H+ + Phosphatidyl ethanolamine(plasmodium,C16:0,C18:2) in the cytosol. Ethanolamine phosphotransferase(C16:0,C18:2), encoded by PCYB_112970.
- H2O + Phosphatidyl ethanolamine(plasmodium,C16:0,C18:2) => Diacylglycerol(plasmodium,C16:0,C18:2) + Ethanolamine phosphate + H+ in the cytosol. Phosphatidyl ethanolamine phospholipaseC(C16:0,C18:2), encoded by PCYB_082330.
- ATP + Diacylglycerol(plasmodium,C16:0,C18:2) => ADP + H+ + Phosphatidic acid(plasmodium,C16:0,C18:2) in the cytosol. Diacylglycerol Kinase(C16:0,C18:2), encoded by PCYB_124360 or PCYB_073790.
- H2O + Phosphatidyl ethanolamine(plasmodium,C16:0,C18:2) => H+ + Linoleic acid (all cis C18:2) n-6 + Lysophosphatidyl ethanolamine(plasmodium,C16:0) in the cytosol. Phospholipase A2(C16:0,C18:2), encoded by PCYB_042080 or PCYB_112260 or PCYB_041170.
- H2O + Phosphatidyl choline(plasmodium,C16:0,C18:2) => H+ + Linoleic acid (all cis C18:2) n-6 + Lysophosphatidyl choline(plasmodium,C16:0) in the cytosol. Phospholipase A2(C16:0,C18:2), encoded by PCYB_042080 or PCYB_112260 or PCYB_041170.
- Chsterol c + Phosphatidyl choline(plasmodium,C16:0,C18:2) => Lysophosphatidyl choline(plasmodium,C18:2) + (chole)sterol ester in the cytosol. Phosphatidyl choline-sterolO-acyl transferase, encoded by PCYB_112870.
- H2O + Lysophosphatidyl choline(plasmodium,C18:2) => Sn-Glycero-3-phosphocholine + H+ + Linoleic acid (all cis C18:2) n-6 in the cytosol. Lysophospholipase(C18:w), encoded by PCYB_002250 or PCYB_011680 or PCYB_104230 or PCYB_104230 or PCYB_104230 or PCYB_011690 or PCYB_053800.
- Glycerol 3-phosphate + Stearoyl-CoA (n-C18:0CoA) => Lysophosphatidic acid(plasmodium,C18:0) + CoA in the cytosol. Glycerol-3-phosphateacyltransferase(C18:0), encoded by PCYB_143930 or PCYB_142750.
- Lysophosphatidic acid(plasmodium,C18:0) + Stearoyl-CoA (n-C18:0CoA) => CoA + Phosphatidic acid(plasmodium,C18:0,C18:0) in the cytosol. 1-acylglycerol-3-phosphateO-acyl transferase1(C18:0,C18:0), encoded by PCYB_127080.
- CTP + H+ + Phosphatidic acid(plasmodium,C18:0,C18:0) => CDP diacylglycerol(plasmodium,C18:0,C18:0) + Diphosphate in the cytosol. Phosphatidate cytidyly transferase(C18:0,C18:0), encoded by PCYB_134680.
- CDP diacylglycerol(plasmodium,C18:0,C18:0) + Myo-Inositol <=> CMP + H+ + Phosphatidyl inositol(plasmodium,C18:0,C18:0) in the cytosol. Phosphatidylinositol synthase(plasmodium,C18:0,C18:0), encoded by PCYB_142500.
- H2O + Phosphatidic acid(plasmodium,C18:0,C18:0) => Diacylglycerol(plasmodium,C18:0,C18:0) + Phosphate in the cytosol. Phosphatidic acid phosphatase(C18:0,C18:0), encoded by PCYB_084600 or PCYB_012160.
- Diacylglycerol(plasmodium,C18:0,C18:0) + Octadecenoyl-CoA (n-C18:1CoA) => CoA + 1,2-dioctadecanoyl-3-(9Z-octadecenoyl)-sn-glycerol in the cytosol. Diacylglycerol acyl transferase, encoded by PCYB_082750.
- H2O + 1,2-dioctadecanoyl-3-(9Z-octadecenoyl)-sn-glycerol => Diacylglycerol(plasmodium,C18:0,C18:0) + H+ + Octadecenoate (n-C18:1) in the cytosol. Triacylglycerol acyl hydrolase(18:1/18:2/18:2), encoded by PCYB_073160 or PCYB_133150 or PCYB_093270.
- ATP + Diacylglycerol(plasmodium,C18:0,C18:0) => ADP + H+ + Phosphatidic acid(plasmodium,C18:0,C18:0) in the cytosol. Diacylglycerol Kinase(C18:0,C18:0), encoded by PCYB_124360 or PCYB_073790.
- Lysophosphatidic acid(plasmodium,C18:0) + Octadecenoyl-CoA (n-C18:1CoA) => CoA + Phosphatidic acid(plasmodium,C18:0,C18:1) in the cytosol. 1-acylglycerol-3-phosphateO-acyl transferase1(C18:0,C18:1), encoded by PCYB_127080.
- CTP + H+ + Phosphatidic acid(plasmodium,C18:0,C18:1) => CDP diacylglycerol(plasmodium,C18:0,C18:1) + Diphosphate in the cytosol. Phosphatidate cytidyly transferase(C18:0,C18:1), encoded by PCYB_134680.
- CDP diacylglycerol(plasmodium,C18:0,C18:1) + Myo-Inositol <=> CMP + H+ + Phosphatidyl inositol(plasmodium,C18:0,C18:1) in the cytosol. Phosphatidylinositol synthase(plasmodium,C18:0,C18:1), encoded by PCYB_142500.
- Phosphatidyl inositol(plasmodium,C18:0,C18:1) + UDP-N-acetyl-D-glucosamine => N-Acetyl-D-glucosaminyl phosphatidyl inositol(plasmodium,C18:0,C18:1) + H+ + UDP in the cytosol. Phosphatidyl inositol N-acetylglucosaminyl transferase(plasmodium,C18:0,C18:1), encoded by PCYB_113860 or PCYB_062670 or PCYB_074250 or PCYB_094690.
- N-Acetyl-D-glucosaminyl phosphatidyl inositol(plasmodium,C18:0,C18:1) + H2O => Acetate + D-glucosaminyl phosphatidyl inositol(plasmodium,C18:0,C18:1) in the cytosol. N-acetylglucosaminyl phosphatidylinositol deacetylase(plasmodium,C18:0,C18:1), encoded by PCYB_071880 or PCYB_113330.
- D-glucosaminyl phosphatidyl inositol(plasmodium,C18:0,C18:1) + Palmitoyl-CoA (n-C16:0CoA) => CoA + Glucosaminyl-acylphosphatidyl inositol(plasmodium,C18:0,C18:1,inositol-C16:0) in the cytosol. Glucosaminylphosphatidylinositolacetyltransferase(plasmodium,C18:0,C18:1,C16:0), encoded by PCYB_114180.